# (GlcNAc)2 (Man)7 (Asn)1
KEGG glycan G10681

## Properties
* Mass: 1541.4 (Asn)
* Composition: (GlcNAc)2 (Man)7 (Asn)1

## Cross-references
* CCSD
* GlyTouCan: G37135JQ
* JCGGDB: JCGG-STR012038
